Regulated entity: LMX1B/SFPQ/PSPC1 complex
Type: complex
Organism: Homo sapiens
Identifier: SIGNOR-C106
Members: LMX1B, SFPQ, PSPC1

Curated causal relations that act on it:
LMX1B (LIM homeobox transcription factor 1-beta) is a component of LMX1B/SFPQ/PSPC1 complex (complex).
  Evidence (PMID 23308148; Mus musculus): LMX1B is part of a transcriptional complex with PSPC1 and PSF. This complex was observed in vitro and in vivo.

PSPC1 (Paraspeckle component 1) is a component of LMX1B/SFPQ/PSPC1 complex (complex).
  Evidence (PMID 23308148; Mus musculus, embryonic cell line): LMX1B is part of a transcriptional complex with PSPC1 and PSF. This complex was observed in vitro and in vivo.

SFPQ (Splicing factor, proline- and glutamine-rich) is a component of LMX1B/SFPQ/PSPC1 complex (complex).
  Evidence (PMID 23308148; Mus musculus): LMX1B is part of a transcriptional complex with PSPC1 and PSF. This complex was observed in vitro and in vivo.